Rpl19 (MGI:MGI:98020)
GO-CAM causal activity model. Organism: Mus musculus.

Annotated activities:
- Rpl19 acts causally upstream of or within translation [curator inference: PMID 6993285]
- Rpl19 has structural constituent of ribosome [direct assay: PMID 6993285]
Other statements:
- Rpl19 (part of cytosolic large ribosomal subunit (part of testis)) [direct assay: PMID 23500592]
- Rpl19 (part of cytosolic large ribosomal subunit) [direct assay: PMID 6993285]